Pathway figure: Enteric Microbiome Metabolites Correlate with Response to Simvastatin Treatment
Paper: Enteric Microbiome Metabolites Correlate with Response to Simvastatin Treatment. Rima Kaddurah-Daouk, et al. PLoS One. 2011;6(10):e25482. PMC3192752, F3
Text mining of the figure suggests these Homo sapiens genes: LRRC1, GNAT3, HSD3B7, GCA, PTPN5

Caption: The map has been constructed using the correlation of pretreatment metabolites with change of LDL-C in GPR. Enzymes are represented by circles; metabolites by squares. Metabolites in grey squares were not quantified. White squares were not significantly different. The metabolites with significant p-values are colored according to the correlation relationship with blue negative and red positive. Red: Better response, more reduction of the metabolite. Blue: Better response, less reduction or increase of the metabolite. Correlations to changes in LDL-C are given in the first row and column. The metabolites have been rescaled (divided by the largest absolute value of them) to be clearer on the map. * Correlations significant by p-value, but not significant after controlling for q-value. ** Correlations significant by p-value and significant after controlling for q-value.
